# HTLV-1 accessory protein p13
KEGG ortholog K23070
Symbol: p13

[Pathways]
- Viral genome structure (map03230)
- Human T-cell leukemia virus 1 infection (map05166)

[Functional classification]
- KEGG Orthology (KO) > Brite Hierarchies > Viral protein families > Viral proteins
- Viral proteins > ssRNA-RT viruses > Human T-cell leukemia virus

[References]
- Koralnik IJ et al. The p12I, p13II, and p30II proteins encoded by human T-cell leukemia/lymphotropic virus type I open reading frames I and II are localized in three different cellular compartments. J Virol 67:2360-6 (1993) PMID:8445734
